Non-Canonical Wnt Signaling Pathway
Wnt Signaling: A Potential Therapeutic Target in Head and Neck Squamous Cell Carcinoma. Zeeshan Javed, et al. Asian Pac J Cancer Prev. 2019;20(4):995-1003. PMC6948882, F1

Non-Canonical Wnt Signaling Pathway. In the absence of Wnt signaling (1) the β-catenin is targetd for degradation (2) (Phosphorylation) by the complex. The complex consists of tumor suppressor gen (APC), scaffold protein (Axin) and kinase ( CK 1, GSK)(3)
